P4HA3: pathway-derived functional interactions
Reactome functional interaction network. Organism: Homo sapiens.

P4HA3 acts on [catalysis, same complex] P4HB.
P4HA3 acts on [catalysis] COL10A1, COL1A1, COL1A2, COL3A1.